Relations of Homo sapiens NUP205 in Comparative Toxicogenomics Database, through Pathway Commons
Gene-to-gene relations here were derived automatically, often by joining two papers through a shared chemical. They need not mean that one gene acts on the other.

NUP205 has its state changed by AQP7 [PMID 11972053, 32406909]; AQP9 [PMID 11972053, 19341753, 32406909]; AS3MT [PMID 28537708, 32406909]; CTSL [PMID 23968587, 32406909]; GSTO1 [PMID 16930657, 32406909]; PNP [PMID 12928150, 19248796, 32406909]; SLCO1B1 [PMID 16479312, 32406909].
NUP205 is affected by 1-chloro-2,4-dinitrobenzene; 2,3,7,8-tetrachlorodibenzodioxine [PMID 22574217]; 2-palmitoylglycerol [PMID 37199045]; Bisphenol B [PMID 34186270]; CGP 52608 [PMID 28238834]; FR900359 [PMID 37730182]; Resveratrol [PMID 23557933]; aflatoxin B1 [PMID 27153756]; all-trans-retinoic acid [PMID 33167477]; aristolochic acid A [PMID 33212167]; arsenite(3-) [PMID 32406909]; benzene [PMID 19162166]; benzo[a]pyrene [PMID 32234424]; benzo[a]pyrene diol epoxide I [PMID 26238291]; bisphenol A [PMID 37567409]; bisphenol F [PMID 34186270]; caffeine [PMID 35688186]; coumestrol [PMID 19167446]; doxorubicin [PMID 29803840]; ivermectin [PMID 32959892]; lead(0) [PMID 28903495]; paracetamol [PMID 22230336]; ribonucleotide; sunitinib [PMID 31533062]; tert-butyl hydroperoxide [PMID 15336504].
NUP205 is affected by thapsigargin [PMID 22378314]; urethane [PMID 28818685]; valproic acid [PMID 23179753, 25979313].
NUP205 is in a complex with G3BP1; RORA.